Organism: Oleidesulfovibrio alaskensis (strain ATCC BAA-1058 / DSM 17464 / G20) (Desulfovibrio alaskensis)

Sub-pathway: lipid IV(A) from (3R)-3-hydroxytetradecanoyl-[acyl-carrier-protein] and UDP-N-acetyl-alpha-D-glucosamine
Step 2 of 6: UDP-3-O-acyl-N-acetylglucosamine deacetylase, gene lpxC (Dde_2986), UniProt Q30X16, EC 3.5.1.108
  a UDP-3-O-[(3R)-3-hydroxyacyl]-N-acetyl-alpha-D-glucosamine + H2O = a UDP-3-O-[(3R)-3-hydroxyacyl]-alpha-D-glucosamine + acetate [RHEA:67816]
  Cofactors: Zn(2+)
  Function: Catalyzes the hydrolysis of UDP-3-O-myristoyl-N-acetylglucosamine to form UDP-3-O-myristoylglucosamine and acetate, the committed step in lipid A biosynthesis.
  Evidence for the pathway: by sequence model
Step 6 of 6: Tetraacyldisaccharide 4'-kinase, gene lpxK (Dde_2600), UniProt Q30Y50, EC 2.7.1.130
  a lipid A disaccharide + ATP = a lipid IVA + ADP + H(+) [RHEA:67840]
  Evidence for the pathway: by sequence model

Pathway: lipid IV(A) biosynthesis (glycolipid biosynthesis) in Oleidesulfovibrio alaskensis (strain ATCC BAA-1058 / DSM 17464 / G20) (Desulfovibrio alaskensis).
